(R)-Prunasin (cpd00628) in ModelSEED biochemistry

formula C14H17NO6, charge 0, mass 295.0; SMILES N#C[C@H](O[C@@H]1O[C@H](CO)[C@@H](O)[C@H](O)[C@H]1O)c1ccccc1; InChIKey ZKSZEJFBGODIJW-GMDXDWKASA-N

Synonyms: (2R)-(beta-D-glucopyranosyloxy)(phenyl)acetonitrile; (2R)-(beta-D-glucosyloxy)(phenyl)acetonitrile; (R)-(beta-D-glucopyranosyloxy)phenylacetonitrile; (R)-alpha-(beta-D-glucopyranosyloxy)benzene-acetonitrile; (R)-mandelonitrile beta-D-glucopyranoside; (R)-mandelonitrile beta-D-glucoside; D-prunasin; Prunasin

KEGG C00844; MetaCyc CPD-553; ChEBI 17396

Formed in:
- UDP-glucose + Mandelonitrile <=> UDP + H+ + (R)-Prunasin (rxn40386, EC 2.4.1.354)
Consumed in:
- H2O + (R)-Prunasin <=> D-Glucose + Mandelonitrile (rxn01860, EC 3.2.1.118)
- D-Glucose + (R)-Prunasin <=> H2O + (R)-Amygdalin (rxn02139, EC 3.2.1.117)
- H2O + (R)-Prunasin <=> beta-D-Glucose + Mandelonitrile (rxn15342, EC 3.2.1.118)
- H2O + (R)-Prunasin <=> Mandelonitrile + alpha-D-Glucose (rxn15343, EC 3.2.1.118)
- beta-D-Glucose + (R)-Prunasin <=> H2O + (R)-Amygdalin (rxn15386, EC 3.2.1.117)
- (R)-Prunasin + alpha-D-Glucose <=> H2O + (R)-Amygdalin (rxn15387, EC 3.2.1.117)
- H2O + (R)-Prunasin <=> beta-D-Glucose + MANDELONITRILE (rxn20628, EC 3.2.1.118)
- UDP-glucose + (R)-Prunasin <=> UDP + H+ + (R)-Amygdalin (rxn40387)
- H2O + (R)-Prunasin <=> D-Glucose + MANDELONITRILE (rxn49069)